Itpripl1, Cd3e mouse PMID:38614099
Organism: Mus musculus
Type: Gene Ontology causal activity model

Activities:
1. activity of Itpripl1 [mutant phenotype: PMID 38614099]
   is causally upstream of or within calcium ion import [mutant phenotype: PMID 38614099]
2. activity of Itpripl1 [mutant phenotype: PMID 38614099]
   is causally upstream of or within protein phosphorylation [mutant phenotype: PMID 38614099]
3. activity of Itpripl1 [mutant phenotype: PMID 38614099]
   is causally upstream of or within T cell differentiation [mutant phenotype: PMID 38614099]
4. activity of Itpripl1 [mutant phenotype: PMID 38614099]
   is causally upstream of or within T cell activation [mutant phenotype: PMID 38614099]
5. protein binding, enabled by Itpripl1 [physical interaction: PMID 38614099]
6. protein binding, enabled by Cd3e [physical interaction: PMID 38614099]

Gene products: Cd3e, Itpripl1